# ATRX-SETDB1-TRIM28-ZNF274 complex

Organism: Homo sapiens
Source: CORUM
Cell line: K562 cells
Purification: coimmunoprecipitation; chromatin immunoprecipitation assay
Reference: PMID 27029610

ATRX co-occupies 3' ZNF exons containing an H3K9me3/H3K36me3 chromatin signature, together with the H3K9 methyltransferase SETDB1, the co-repressor TRIM28, and the transcription factor ZNF274. Deletion of ATRX or ZNF274 leads to a reduction of H3K9me3, particularly at 3' ZNF exons and other H3K9me3/H3K36me3-containing regions, as well as increased DNA damage, and defects in the cell cycle.

Subunits (4):
- ZNF274 (zinc finger protein 274): Neurotrophin receptor-interacting factor homolog
- SETDB1 (SET domain bifurcated histone lysine methyltransferase 1): Histone-lysine N-methyltransferase SETDB1
- TRIM28 (tripartite motif containing 28): Transcription intermediary factor 1-beta
- ATRX (ATRX chromatin remodeler): Transcriptional regulator ATRX

Functions: regulation of DNA-templated transcription; histone H3K9 trimethyltransferase activity
